Organism: Pseudomonas aeruginosa PAO1
Location: Unknown
General function: generation of precursor metabolites and energy, carbon utilization, cellular catabolic process, ethanol oxidation
Specific function: electron carrier activity, heme binding

## Gene Ontology
Function: electron carrier activity; heme binding
Process: generation of precursor metabolites and energy; carbon utilization; cellular catabolic process; ethanol oxidation

Protein: cytochrome c550 cytochrome c(EDH) (exaB, PA1983)